Organism: Vibrio cholerae serotype O1 (strain ATCC 39315 / El Tor Inaba N16961)

Sub-pathway: sulfite from sulfate
Step 1 of 3: Sulfate adenylyltransferase subunit 2, gene cysD (VC_2560), UniProt Q9KP19, EC 2.7.7.4
  sulfate + ATP + H(+) = adenosine 5'-phosphosulfate + diphosphate [RHEA:18133]
  Function: With CysN forms the ATP sulfurylase (ATPS) that catalyzes the adenylation of sulfate producing adenosine 5'-phosphosulfate (APS) and diphosphate, the first enzymatic step in sulfur assimilation pathway. APS synthesis involves the formation of a high-energy phosphoric-sulfuric acid anhydride bond driven by GTP hydrolysis by CysN coupled to ATP hydrolysis by CysD.
  Evidence for the pathway: by sequence model
Step 1 of 3: Sulfate adenylyltransferase subunit 1, gene cysN (VC_2559), UniProt Q9KP20, EC 2.7.7.4
  sulfate + ATP + H(+) = adenosine 5'-phosphosulfate + diphosphate [RHEA:18133]
  Function: With CysD forms the ATP sulfurylase (ATPS) that catalyzes the adenylation of sulfate producing adenosine 5'-phosphosulfate (APS) and diphosphate, the first enzymatic step in sulfur assimilation pathway. APS synthesis involves the formation of a high-energy phosphoric-sulfuric acid anhydride bond driven by GTP hydrolysis by CysN coupled to ATP hydrolysis by CysD.
  Evidence for the pathway: by sequence model
Step 2 of 3: Adenylyl-sulfate kinase, gene cysC (VC_2558), UniProt Q9KP21, EC 2.7.1.25
  adenosine 5'-phosphosulfate + ATP = 3'-phosphoadenylyl sulfate + ADP + H(+) [RHEA:24152]
  Function: Catalyzes the synthesis of activated sulfate.
Step 3 of 3: Phosphoadenosine 5'-phosphosulfate reductase, gene cysH (VC_0386), UniProt Q9KUX2, EC 1.8.4.8
  [thioredoxin]-disulfide + sulfite + adenosine 3',5'-bisphosphate + 2 H(+) = [thioredoxin]-dithiol + 3'-phosphoadenylyl sulfate [RHEA:11724]
  Location: Cytoplasm
  Evidence for the pathway: by sequence model

Sub-pathway: hydrogen sulfide from sulfite (NADPH route)
Step 1 of 1: Sulfite reductase [NADPH] hemoprotein beta-component, gene cysI (VC_0385), UniProt Q9KUX3, EC 1.8.1.2
  hydrogen sulfide + 3 NADP(+) + 3 H2O = sulfite + 3 NADPH + 4 H(+) [RHEA:13801]
  Cofactors: siroheme, [4Fe-4S] cluster
  Evidence for the pathway: by sequence model
Step 1 of 1: Sulfite reductase [NADPH] flavoprotein alpha-component, gene cysJ (VC_0384), UniProt Q9KUX4, EC 1.8.1.2
  hydrogen sulfide + 3 NADP(+) + 3 H2O = sulfite + 3 NADPH + 4 H(+) [RHEA:13801]
  Cofactors: FAD, FMN
  Evidence for the pathway: by sequence model

Pathway: hydrogen sulfide biosynthesis (sulfur metabolism) in Vibrio cholerae serotype O1 (strain ATCC 39315 / El Tor Inaba N16961).
